Disease: Hypotonia, ataxia, developmental delay, and tooth enamel defect syndrome
KEGG disease H02619
Category: Congenital malformation

Hypotonia, ataxia, developmental delay, and tooth enamel defect syndrome (HADDTS) is caused by a pathogenic CTBP1 missense mutation. CTBP1 is the transcriptional corepressor. The enzymatic constituents of the CTBP1 corepressor complex mediate coordinated histone modifications.

## Genes
CTBP1 (C-terminal binding protein 1)

## Networks
Epigenetic regulation by Polycomb complexes (nt06523)

## Classification
Human diseases in ICD-11 classification > 20 Developmental anomalies > Multiple developmental anomalies or syndromes > LD2F  Syndromes with multiple structural anomalies, without predominant body system involvement
Pathway-based classification of diseases > Cellular process > nt06523  Epigenetic regulation by Polycomb complexes

## Cross-references
ICD-11: LD2F.1Y
OMIM: 617915

## References
Beck DB et al. A recurrent de novo CTBP1 mutation is associated with developmental delay, hypotonia, ataxia, and tooth enamel defects. Neurogenetics 17:173-8 (2016) doi:10.1007/s10048-016-0482-4
Beck DB et al. A pathogenic CtBP1 missense mutation causes altered cofactor binding and transcriptional activity. Neurogenetics 20:129-143 (2019) doi:10.1007/s10048-019-00578-1
